Organism: Aggregatibacter actinomycetemcomitans (Actinobacillus actinomycetemcomitans) (Haemophilus actinomycetemcomitans)

Sub-pathway: AMP from IMP
Step 1 of 2: Adenylosuccinate synthetase, gene purA, UniProt P96771, EC 6.3.4.4
  IMP + L-aspartate + GTP = N(6)-(1,2-dicarboxyethyl)-AMP + GDP + phosphate + 2 H(+) [RHEA:15753]
  Cofactors: Mg(2+)
  Location: Cytoplasm
  Function: Plays an important role in the de novo pathway of purine nucleotide biosynthesis. Catalyzes the first committed step in the biosynthesis of AMP from IMP.
  Evidence for the pathway: by sequence model

Pathway: AMP biosynthesis via de novo pathway (purine metabolism) in Aggregatibacter actinomycetemcomitans (Actinobacillus actinomycetemcomitans) (Haemophilus actinomycetemcomitans).
